LEO1 (SGD:S000005649)
Organism: Saccharomyces cerevisiae S288C
Type: Gene Ontology causal activity model

Annotated activities:
- LEO1 has RNA binding [direct assay: PMID 20732871]
- LEO1 has RNA polymerase II C-terminal domain phosphoserine binding [direct assay: PMID 22796944]
- LEO1 has RNA polymerase II-specific DNA-binding transcription factor binding; input SPT5 [physical interaction: PMID 11927560]
- LEO1 acts in DNA-templated transcription termination (part of sno(s)RNA transcription) [mutant phenotype: PMID 23109428]
- LEO1 acts in transcription elongation by RNA polymerase II [genetic interaction: PMID 11927560]
- LEO1 acts in positive regulation of transcription elongation by RNA polymerase II [mutant phenotype: PMID 14710186]
- LEO1 acts in regulation of transcription-coupled nucleotide-excision repair [genetic interaction: PMID 21737840]
- LEO1 acts in positive regulation of transcription elongation by RNA polymerase I [direct assay: PMID 20299458]
- LEO1 acts in chromatin organization [mutant phenotype: PMID 20732871]
- LEO1 has transcription coregulator activity; input SPT5 [physical interaction: PMID 11927560]
Other statements:
- LEO1 (located in nucleus) [direct assay: PMID 15643076]
- LEO1 (part of Cdc73/Paf1 complex) [physical interaction: PMID 11927560]